Fatty acid oxidation in Homo sapiens (part 2 of 8)
Subsystem of Recon3D flux-consistent model, a genome-scale metabolic model of Homo sapiens, version 3.01. It holds 961 reactions and 90 genes.

142. Transport into the Mitochondria (Carnitine) (LNLNCGCRNt)
   Gamma-Linolenoylcarnitine [cytosol] ⇌ Gamma-Linolenoylcarnitine [mitochondrion]
   Genes: SLC25A20

143. Carnitine Fatty-Acyl Transferase (PTDCACRNCPT1), EC 2.3.1.21
   L-Carnitine + Pentadecanoyl Coenzyme A ⇌ Coenzyme A + Pentadecanoylcarnitine  (cytosol)
   Genes: CPT1B or CPT1B or CPT1B or CPT1A or CPT1C or CPT1B
   Evidence: PMID 1988962

144. Pentadecanoate Transport into the Mitochondria (PTDCACRNt)
   Pentadecanoylcarnitine [cytosol] ⇌ Pentadecanoylcarnitine [mitochondrion]
   Genes: SLC25A20
   Evidence: PMID 14598172

145. Carnitine Fatty-Acyl Transferase (RTOTAL3CRNCPT1), EC 2.3.1.21
   L-Carnitine + R Total 3 Coenzyme A ⇌ Coenzyme A + R Total 3 Carnitine  (cytosol)
   Genes: CPT1B or CPT1B or CPT1B or CPT1A or CPT1C or CPT1B
   Evidence: PMID 1988962

146. R Group Transport into the Mitochondria (RTOTAL3CRNt)
   R Total 3 Carnitine [cytosol] ⇌ R Total 3 Carnitine [mitochondrion]
   Genes: SLC25A20
   Evidence: PMID 14598172

147. Carnitine O-Palmitoyltransferase (STRDNCCPT1), EC 2.3.1.21
   L-Carnitine + Stearidonoyl Coenzyme A ⇌ Coenzyme A + 6Z,9Z,12Z,15Z-Octadecatetraenoylcarnitine  (cytosol)
   Genes: CPT1B or CPT1B or CPT1B or CPT1C or CPT1A or CPT1B

148. Transport into the Mitochondria (Carnitine) (STRDNCCRNt)
   6Z,9Z,12Z,15Z-Octadecatetraenoylcarnitine [cytosol] ⇌ 6Z,9Z,12Z,15Z-Octadecatetraenoylcarnitine [mitochondrion]
   Genes: SLC25A20

149. Carnitine O-Palmitoyltransferase (TETPENT3CPT1), EC 2.3.1.21
   L-Carnitine + (9Z,12Z,15Z,18Z,21Z)-Tetracosapentaenoyl Coenzyme A ⇌ Coenzyme A + 9Z,12Z,15Z,18Z,21Z-Tetracosapentaenoylcarnitine  (cytosol)
   Genes: CPT1B or CPT1B or CPT1B or CPT1C or CPT1A or CPT1B

150. Transport into the Mitochondria (Carnitine) (TETPENT3CRNt)
   9Z,12Z,15Z,18Z,21Z-Tetracosapentaenoylcarnitine [cytosol] ⇌ 9Z,12Z,15Z,18Z,21Z-Tetracosapentaenoylcarnitine [mitochondrion]
   Genes: SLC25A20

151. Carnitine O-Palmitoyltransferase (TETPENT6CPT1), EC 2.3.1.21
   L-Carnitine + Tetracosa-6,9,12,15,18-All-Cis-Pentaenoyl Coenzyme A ⇌ Coenzyme A + 6Z,9Z,12Z,15Z,18Z-Tetracosapentaenoylcarnitine  (cytosol)
   Genes: CPT1B or CPT1B or CPT1B or CPT1C or CPT1A or CPT1B

152. Transport into the Mitochondria (Carnitine) (TETPENT6CRNt)
   6Z,9Z,12Z,15Z,18Z-Tetracosapentaenoylcarnitine [cytosol] ⇌ 6Z,9Z,12Z,15Z,18Z-Tetracosapentaenoylcarnitine [mitochondrion]
   Genes: SLC25A20

153. Carnitine O-Palmitoyltransferase (TETTET6CPT1), EC 2.3.1.21
   L-Carnitine + (9Z,12Z,15Z,18Z)-Tetracosatetraenoyl Coenzyme A ⇌ Coenzyme A + 9Z,12Z,15Z,18Z-Tetracosatetraenoylcarnitine  (cytosol)
   Genes: CPT1B or CPT1B or CPT1B or CPT1C or CPT1A or CPT1B

154. Transport into the Mitochondria (Carnitine) (TETTET6CRNt)
   9Z,12Z,15Z,18Z-Tetracosatetraenoylcarnitine [cytosol] ⇌ 9Z,12Z,15Z,18Z-Tetracosatetraenoylcarnitine [mitochondrion]
   Genes: SLC25A20

155. Carnitine O-Palmitoyltransferase (TMNDNCCPT1), EC 2.3.1.21
   L-Carnitine + Eicosa-5,8,11,14,17-All-Cis-Pentaenoyl Coenzyme A ⇌ Coenzyme A + 5Z,8Z,11Z,14Z,17Z-Eicosapentaenoylcarnitine  (cytosol)
   Genes: CPT1B or CPT1B or CPT1B or CPT1C or CPT1A or CPT1B

156. Transport into the Mitochondria (Carnitine) (TMNDNCCRNt)
   5Z,8Z,11Z,14Z,17Z-Eicosapentaenoylcarnitine [cytosol] ⇌ 5Z,8Z,11Z,14Z,17Z-Eicosapentaenoylcarnitine [mitochondrion]
   Genes: SLC25A20

157. Palmitoyl Coenzyme A:L-Carnitine O-Palmitoyltransferase (r0431), EC 2.3.1.21
   Proton + L-Carnitine + Malonyl Coenzyme A ⇌ Coenzyme A + Malonyl-Carnitin  (cytosol)
   Genes: CPT1A and CPT2
   Evidence: PMID 1735445, 1988962, 2355017, 6361812, 7892212

158. Production of Decanoylcarnitine (C100CPT1)
   L-Carnitine + Decanoyl Coenzyme A (N-C10:0 Coenzyme A) ⇌ Coenzyme A + Decanoyl Carnitine  (cytosol)
   Genes: CPT1A or CPT1B or CPT1C
   Evidence: PMID 18767270, 18075239

159. Transport of Decanoyl Carnitine into Extra Cellular Space (C10CRNe)
   Decanoyl Carnitine [cytosol] → Decanoyl Carnitine [extracellular space]
   Note: elevated in MCAD

160. Production of Decenoylcarnitine (C101CPT1)
   L-Carnitine + Decenoyl Coenzyme A ⇌ Coenzyme A + Decenoyl Carnitine  (cytosol)
   Genes: CPT1A or CPT1B or CPT1C
   Evidence: PMID 7551818

161. Transport of Decenoyl Carnitine into Extra Cellular Space (C101CRNe)
   Decenoyl Carnitine [cytosol] → Decenoyl Carnitine [extracellular space]
   Note: elevated in MCAD

162. Production of Decadienoylcarnitine (C102CPT1)
   L-Carnitine + Decadienoyl Coenzyme A ⇌ Coenzyme A + Decadienoyl Carnitine  (cytosol)
   Genes: CPT1A or CPT1B or CPT1C
   Evidence: PMID 19578400

163. Transport of Decadienoyl Carnitine into the Extra Cellular Space (DECDICRNe)
   Decadienoyl Carnitine [cytosol] → Decadienoyl Carnitine [extracellular space]
   Evidence: PMID 21215187
   Note: blood levels measured for evaluating carnitine nutritional status and  fatty acid and organic acid disorders

164. Production of Sebacoylcarnitine (C10DCc)
   L-Carnitine + Sebacoyl Coenzyme A ⇌ Coenzyme A + Sebacoyl Carnitine  (cytosol)
   Genes: CPT1A or CPT1B or CPT1C
   Evidence: PMID 20173117

165. Transport of Sebacoyl Carnitine into Cytosol (C10DCCACT)
   Sebacoyl Carnitine [peroxisome] ⇌ Sebacoyl Carnitine [cytosol]
   Genes: SLC25A20
   Note: acyl carnitines transported by CACT.

166. Transport of Sebacoyl Carnitine into Extra Cellular Space (C10DCe)
   Sebacoyl Carnitine [cytosol] → Sebacoyl Carnitine [extracellular space]
   Evidence: PMID 6959231, 3119938
   Note: elevated levels in urine in case of dicarboxylic aciduria

167. Production of 3-Ohdecanoylcarnitinec (C10OHc)
   L-Carnitine + (S)-3-Hydroxydecanoyl Coenzyme A ⇌ Coenzyme A + 3-Hydroxydecanoylcarnitine  (cytosol)
   Genes: CPT1A or CPT1B or CPT1C

168. Transport of 3-Hydroxydecanoyl Carnitine into Extra Cellular Space (DECCRNe)
   3-Hydroxydecanoylcarnitine [cytosol] → 3-Hydroxydecanoylcarnitine [extracellular space]
   Note: increased amounts in MCKAT and SCAD.

169. Production of Dodecanoylcarnitine (C120CPT1)
   L-Carnitine + Lauroyl Coenzyme A ⇌ Coenzyme A + Lauroyl Carnitine  (cytosol)
   Genes: CPT1A or CPT1B or CPT1C
   Evidence: PMID 12828998, 9498103, 3955080

170. Transport of Lauroyl Carnitine into Extra Cellular Space (DDECCRNe)
   Lauroyl Carnitine [cytosol] → Lauroyl Carnitine [extracellular space]
   Evidence: PMID 12828998, 9498103
   Note: biomarker for VLCAD is C14:1/C12 ratio in blood. Mitochondrial origin has been assumed. Abnormal concentration in multiple acyl coa dehydrogenase deficiency, carnitine uptake defect and glutaric aciduria-2.

171. Production of Dodecenoylcarnitine (C121CPT1)
   L-Carnitine + Trans-Dodec-2-Enoyl Coenzyme A ⇌ Coenzyme A + Dodecenoyl Carnitine  (cytosol)
   Genes: CPT1A or CPT1B or CPT1C
   Evidence: PMID 18678604

172. Transport of Dodecenoyl Carnitine into Extra Cellular Space (DDECE1CRNe)
   Dodecenoyl Carnitine [cytosol] → Dodecenoyl Carnitine [extracellular space]
   Note: abnormal in carnitine uptake defect.

173. Production of 3-Ohdodecanoylcarnitinec (C12OHc)
   L-Carnitine + (S)-3-Hydroxydodecanoyl Coenzyme A ⇌ Coenzyme A + 3-Hydroxydodecanoylcarnitine  (cytosol)
   Genes: CPT1A or CPT1B or CPT1C

174. Transport of 3-Hydroxydodecanoyl Carnitine into Extra Cellular Space (DDCRNe)
   3-Hydroxydodecanoylcarnitine [cytosol] → 3-Hydroxydodecanoylcarnitine [extracellular space]
   Note: increased amounts of C12OH in mouse brain in LCHAD.

175. Production of Myristoylcarnitine (C140CPT1)
   L-Carnitine + Myristoyl Coenzyme A ⇌ Coenzyme A + Tetradecenoylcarnitine(5)  (cytosol)
   Genes: CPT1A or CPT1B or CPT1C
   Evidence: PMID 19137688, 15653102, 12403251

176. Transport into the Mitochondria (Carnitine) (TTDCRNt)
   Tetradecenoylcarnitine(5) [cytosol] ⇌ Tetradecenoylcarnitine(5) [mitochondrion]
   Genes: SLC25A20

177. Transport of Myristoyl Carnitine into Extra Cellular Space (TDCRNe)
   Tetradecenoylcarnitine(5) [cytosol] → Tetradecenoylcarnitine(5) [extracellular space]
   Note: elevated in VLCAD

178. Carnitine O-Palmitoyltransferase (HMR_2611), EC 2.3.1.21
   2 Proton + L-Carnitine + 9E-Tetradecenoyl Coenzyme A ⇌ Coenzyme A + Tetradecenoylcarnitine(5)  (cytosol)
   Genes: CPT1A or CPT1C or CPT1B

179. Production of Tetradecenoylcarnitine (C141CPT1)
   L-Carnitine + Tetradecenoyl Coenzyme A ⇌ Coenzyme A + Tetradecenoyl Carnitine  (cytosol)
   Genes: CPT1A or CPT1B or CPT1C
   Evidence: PMID 19327992, 18670371, 15466478, 11433098

180. Transport of Tetradecenoyl Carnitine into Extra Cellular Space (TETDECE1CRNe)
   Tetradecenoyl Carnitine [cytosol] → Tetradecenoyl Carnitine [extracellular space]
   Note: elevated in VLCAD

181. Production of 3-Hydroxytetradecenoyl Carnitine (C141OHc)
   L-Carnitine + 3-Hydroxy Tetradecenoyl-7 Coenzyme A ⇌ Coenzyme A + 3-Hydroxy Tetradecenoyl-7-Carnitine  (cytosol)
   Genes: CPT1A or CPT1B or CPT1C
   Evidence: PMID 21281499

182. Excretion of 3-Hydroxy Tetradecenoyl-7-Carnitine (C141OHe)
   3-Hydroxy Tetradecenoyl-7-Carnitine [cytosol] → 3-Hydroxy Tetradecenoyl-7-Carnitine [extracellular space]
   Evidence: PMID 21281499

183. Production of Tetradecadienoylcarnitine (C142CPT1)
   L-Carnitine + Tetradecadienoyl Coenzyme A ⇌ Coenzyme A + Tetradecadienoyl Carnitine  (cytosol)
   Genes: CPT1A or CPT1B or CPT1C
   Evidence: PMID 11433098

184. Transport of Tetradecadienoyl Carnitine into Extra Cellular Space (TETDEC2CRNe)
   Tetradecadienoyl Carnitine [cytosol] → Tetradecadienoyl Carnitine [extracellular space]
   Note: elevated in VLCAD

185. Production of 3-Hydroxytetradeca Dienoyl Carnitine (C142OHc)
   L-Carnitine + 3-Hydroxy Trans5,8Tetradecadienoyl Coenzyme A ⇌ Coenzyme A + 3-Hydroxy Trans5,8Tetradecadienoyl Carnitine  (cytosol)
   Genes: CPT1A or CPT1B or CPT1C
   Evidence: PMID 21281499

186. Excretion of 3-Hydroxy Trans5,8Tetradecadienoyl Carnitine (C142OHe)
   3-Hydroxy Trans5,8Tetradecadienoyl Carnitine [cytosol] → 3-Hydroxy Trans5,8Tetradecadienoyl Carnitine [extracellular space]
   Evidence: PMID 21281499

187. Production of 3-Hydroxytetradecanoylcarnitine (C14OHc)
   L-Carnitine + (S)-3-Hydroxytetradecanoyl Coenzyme A ⇌ Coenzyme A + 3-Hydroxy-Tetradecanoyl Carnitine  (cytosol)
   Genes: CPT1A or CPT1B or CPT1C
   Note: molecular genetics and metabolism,Volume 85, Issue 2, June 2005, Pages 108-114

188. Transport of 3-Hydroxy-Tetradecanoyl Carnitine into Extra Cellular Space (HTDCRNe)
   3-Hydroxy-Tetradecanoyl Carnitine [cytosol] → 3-Hydroxy-Tetradecanoyl Carnitine [extracellular space]
   Evidence: PMID 20583174
   Note: abnormal increased pattern in LCHAD.

189. Production of 3-Hydroxyhexadecenoylcarnitine (C161OHc)
   L-Carnitine + 3-Hydroxyhexadecenoyl Coenzyme A ⇌ Coenzyme A + 3-Hydroxyhexadecenoylcarnitine  (cytosol)
   Genes: CPT1A or CPT1B or CPT1C

190. Transport of 3-Hydroxyhexadecenoyl Carnitine into Extra Cellular Space (HEDCECRNe)
   3-Hydroxyhexadecenoylcarnitine [cytosol] → 3-Hydroxyhexadecenoylcarnitine [extracellular space]
   Note: elevated C16:1OH in LCHAD and TFP deficiency

191. Production of 3-Hydroxy Hexadecadienoyl Carnitine (C162OHc)
   L-Carnitine + 3-Hydroxy Trans7,10-Hexadecadienoyl Coenzyme A ⇌ Coenzyme A + 3-Hydroxy Trans7,10-Hexadecadienoyl Carnitine  (cytosol)
   Genes: CPT1A or CPT1B or CPT1C
   Evidence: PMID 21281499

192. Excretion of 3-Hydroxy Trans7,10-Hexadecadienoyl Carnitine (C162OHe)
   3-Hydroxy Trans7,10-Hexadecadienoyl Carnitine [cytosol] → 3-Hydroxy Trans7,10-Hexadecadienoyl Carnitine [extracellular space]
   Evidence: PMID 21281499

193. Production of Hexadecanedioylcarnitine (C16DCc)
   L-Carnitine + Hexadecanedioyl Coenzyme A ⇌ Coenzyme A + Hexadecanedioic Acid Mono-L-Carnitine Ester  (cytosol)
   Genes: CPT1A or CPT1B or CPT1C
   Evidence: PMID 20173117

194. Transport of Hexadecanedioic Acid Mono-L-Carnitine Ester into Extra Cellular Space (C16DCe)
   Hexadecanedioic Acid Mono-L-Carnitine Ester [cytosol] → Hexadecanedioic Acid Mono-L-Carnitine Ester [extracellular space]
   Note: elevated in reyes syndrome

195. Production of 3-Hydroxyhexadecanoylcarnitinec (C16OHc)
   L-Carnitine + 3-Hydroxyhexadecanoyl Coenzyme A ⇌ Coenzyme A + 3-Hydroxyhexadecanoylcarnitine  (cytosol)
   Genes: CPT1A or CPT1B or CPT1C

196. Transport of 3-Hydroxyhexadecanoyl Carnitine into Extra Cellular Space (HEXDCRNe)
   3-Hydroxyhexadecanoylcarnitine [cytosol] → 3-Hydroxyhexadecanoylcarnitine [extracellular space]
   Note: elevated C16OH in LCHAD and TFP deficiency

197. Production of 3-Hydroxyoctadecenoylcarnitinec (C181OHc)
   L-Carnitine + 3-Hydroxyoctadecenoyl Coenzyme A ⇌ Coenzyme A + 3-Hydroxy-Octadecenoyl Carnitine  (cytosol)
   Genes: CPT1A or CPT1B or CPT1C

198. Transport of 3-Hydroxy-Octadecenoyl Carnitine into Extra Cellular Space (OCTDECE1CRNe)
   3-Hydroxy-Octadecenoyl Carnitine [cytosol] → 3-Hydroxy-Octadecenoyl Carnitine [extracellular space]
   Note: elevated in LCHAD and TFP deficiency.

199. Production of 3-Hydroxyoctadecadienoylcarnitine (C182OHc)
   L-Carnitine + 3-Hydroxyoctadecadienoyl Coenzyme A ⇌ Coenzyme A + 3-Hydroxyoctadecadienoylcarnitine  (cytosol)
   Genes: CPT1A or CPT1B or CPT1C

200. Transport of 3-Hydroxyoctadecadienoyl Carnitine into Extra Cellular Space (HOCTDEC2CRNe)
   3-Hydroxyoctadecadienoylcarnitine [cytosol] → 3-Hydroxyoctadecadienoylcarnitine [extracellular space]
   Note: detected in FAO disorders

201. Production of 3-Hydroxyoctadecanoylcarnitine (C18OHc)
   L-Carnitine + (S)-3-Hydroxyoctadecanoyl Coenzyme A ⇌ Coenzyme A + 3-Hydroxyoctadecanoyl Carnitine  (cytosol)
   Genes: CPT1A or CPT1B or CPT1C
   Evidence: PMID 7977144

202. Transport of 3-Hydroxyoctadecanoyl Carnitine into Extra Cellular Space (HOCTDECCRNe)
   3-Hydroxyoctadecanoyl Carnitine [cytosol] → 3-Hydroxyoctadecanoyl Carnitine [extracellular space]
   Note: elevated in LCHAD and TFP deficiency.

203. Transport of Butyryl Carnitine in the Mitochondrial Matrix for Final Hydrolysis (C4CRNCPT2)
   Coenzyme A + Butyryl Carnitine ⇌ Butanoyl Coenzyme A + L-Carnitine  (mitochondrion)
   Genes: CPT2
   Note: CPT-2 reaction

204. Fatty Acid Beta Oxidation (C4->C2), Mitochondrial (FAOXC4C2m)
   Water + Nicotinamide Adenine Dinucleotide + Coenzyme A + Flavin Adenine Dinucleotide Oxidized + Butanoyl Coenzyme A → Proton + Nicotinamide Adenine Dinucleotide - Reduced + 2 Acetyl Coenzyme A + Flavin Adenine Dinucleotide Reduced  (mitochondrion)
   Genes: ACADS and ECHS1 and HADH and ACAA2
   Evidence: PMID 20195903, 20490924

205. Transport of 11-Octadecenoyl Carnitine into the Mitochondrial Matrix (OCD11CRNCPT2)
   Coenzyme A + 11-Octadecenoyl Carnitine ⇌ L-Carnitine + 11-Octadecenoyl Coenzyme A  (mitochondrion)
   Genes: CPT2

206. Transport of Octadecenoyl Coenzyme A into Mitochondrial Matrix (OCTDECCPT2)
   Coenzyme A + Octadecenoyl Carnitine (Hypothetical, Position Of Double Bond Unknown) ⇌ L-Carnitine + Octadecenoyl Coenzyme A  (mitochondrion)
   Genes: CPT2

207. Fatty Acid Beta Oxidation (C18:1->C18:1Oh), Mitochondrial (FAOXC181C181OHm)
   Water + Flavin Adenine Dinucleotide Oxidized + Octadecenoyl Coenzyme A → Flavin Adenine Dinucleotide Reduced + 3-Hydroxyoctadecenoyl Coenzyme A  (mitochondrion)
   Genes: ACADVL and HADHA
   Evidence: PMID 9510849

208. Transport of 3-Hydroxyoctadecenoylcoa from Mitochondria into the Cytosol (HOCTDACBP)
   3-Hydroxyoctadecenoyl Coenzyme A [mitochondrion] ⇌ 3-Hydroxyoctadecenoyl Coenzyme A [cytosol]
   Genes: DBI
   Evidence: PMID 20511713, 11859412, 16908521, 8001684
   Note: acyl coA binding protein is localized in cytosol, nucelus, golgi, E.R., mitochondrial inter memebrane space. In mitochondria its released when the integrity of the organelle is compromised. It has wide role in lipid metabolism, also acts as a coA transporter between different cellular compartments. can transport accumulated acyl coAs from cutosol into mitochondria for beta oxidation or into cytosol for either transport into other compartemnts or for elliciting signalling cascades.

209. Beta Oxidation Fatty Acid (FAOXC1811602m), EC 4.2.1.74
   5 Water + 5 Nicotinamide Adenine Dinucleotide + 5 Coenzyme A + 4 Flavin Adenine Dinucleotide Oxidized + 11-Octadecenoyl Coenzyme A → 5 Proton + 5 Nicotinamide Adenine Dinucleotide - Reduced + 5 Acetyl Coenzyme A + 4 Flavin Adenine Dinucleotide Reduced + Octanoyl Coenzyme A (N-C8:0 Coenzyme A)  (mitochondrion)
   Genes: ACADS or ACADM
   Note: _5 rounds of beta ox, 1 loss of degree of unsat -> 4 fad oxidized c18:1 -> c8:0 4 step FAO lumped for 2 rounds  also includes EC 1.1.1.35, 1.1.1.211, 1.3.3.6, 4.2.1.17, 4.2.1.74 NJ

210. Acyl-CoA Oxidase (r1448), EC 1.3.3.6
   Ubiquinone-10 + Octanoyl Coenzyme A (N-C8:0 Coenzyme A) → Ubiquinol-10 + (2E)-Octenoyl Coenzyme A  (mitochondrion)
   Genes: ACOX3 or ACOX1
   Evidence: PMID 17603022, 1774065, 3597357, 6240978, 7876265

211. Fatty Acid Beta Oxidation (C8->C6), Mitochondrial (FAOXC8C6m)
   Water + Nicotinamide Adenine Dinucleotide + Coenzyme A + Flavin Adenine Dinucleotide Oxidized + Octanoyl Coenzyme A (N-C8:0 Coenzyme A) → Proton + Nicotinamide Adenine Dinucleotide - Reduced + Acetyl Coenzyme A + Flavin Adenine Dinucleotide Reduced + Hexanoyl Coenzyme A (N-C6:0Coenzyme A)  (mitochondrion)
   Genes: ACADM and ECHS1 and HADH and ACAA2
   Evidence: PMID 20195903, 20490924

212. Fatty Acid Beta Oxidation (C6->C4), Mitochondrial (FAOXC6C4m)
   Water + Nicotinamide Adenine Dinucleotide + Coenzyme A + Flavin Adenine Dinucleotide Oxidized + Hexanoyl Coenzyme A (N-C6:0Coenzyme A) → Proton + Nicotinamide Adenine Dinucleotide - Reduced + Acetyl Coenzyme A + Flavin Adenine Dinucleotide Reduced + Butanoyl Coenzyme A  (mitochondrion)
   Genes: ACADM and ECHS1 and HADH and ACAA2
   Evidence: PMID 20195903, 20490924

213. Transport of Hexanoyl Coenzyme A (N-C6:0CoA) from Mitochondria into Cytosol (HEXCOAACBP)
   Hexanoyl Coenzyme A (N-C6:0Coenzyme A) [mitochondrion] → Hexanoyl Coenzyme A (N-C6:0Coenzyme A) [cytosol]
   Genes: DBI
   Evidence: PMID 20511713, 11859412, 16908521, 8001684
   Note: acyl coA binding protein is localized in cytosol, nucelus, golgi, E.R., mitochondrial inter memebrane space. In mitochondria its released when the integrity of the organelle is compromised. It has wide role in lipid metabolism, also acts as a coA transporter between different cellular compartments. can transport accumulated acyl coAs from cutosol into mitochondria for beta oxidation or into cytosol for either transport into other compartemnts or for elliciting signalling cascades.

214. Production of Hexanoylcarnitine (C60CPT1)
   L-Carnitine + Hexanoyl Coenzyme A (N-C6:0Coenzyme A) ⇌ Coenzyme A + Hexanoyl Carnitine  (cytosol)
   Genes: CPT1A or CPT1B or CPT1C
   Evidence: PMID 8214594, 8496747, 8491807

215. Transport of Hexanoyl Carnitine into the Extra Cellular Fluid (C6CRNe)
   Hexanoyl Carnitine [cytosol] → Hexanoyl Carnitine [extracellular space]
   Note: elevated in MCAD

216. Acylcoa Hydrolase, Cytosolic (HXCOAc), EC 3.1.2.2
   Water + Hexanoyl Coenzyme A (N-C6:0Coenzyme A) ⇌ Proton + Coenzyme A + Hexanoate (N-C6:0)  (cytosol)

217. Formation of Hexanoic Acid (CAPROICc)
   Water + Hexanoyl Coenzyme A (N-C6:0Coenzyme A) → Proton + Coenzyme A + Caproic Acid  (cytosol)
   Evidence: PMID 8371066
   Note: 5-OH-hexanoic acid, found in patients urine was considered to arise from the (w-1) oxidation of accumulating hexanoic acid, and a xenobiotic origin was also considered probable.

218. Formation of 5-Hydroxy-Hexanoate (5OHHEXAc)
   Oxygen + Proton + Nicotinamide Adenine Dinucleotide Phosphate - Reduced + Caproic Acid → Water + Nicotinamide Adenine Dinucleotide Phosphate + 5-Hydroxyhexanoic Acid  (cytosol)
   Evidence: PMID 8371066
   Note: 5-OH-hexanoic acid, found in patients urine was considered to arise from the (w-1) oxidation of accumulating hexanoic acid, and a xenobiotic origin was also considered probable.

219. Acyl-Coenzyme A Hydrolase, Mitochondrial (HXCOAm)
   Water + Hexanoyl Coenzyme A (N-C6:0Coenzyme A) → Proton + Coenzyme A + Hexanoate (N-C6:0)  (mitochondrion)

220. 2-Methyl-Branched-Chain-Enoyl Coenzyme A Reductase (HMR_3156), EC 1.3.8.5
   Flavin Adenine Dinucleotide Oxidized + Hexanoyl Coenzyme A (N-C6:0Coenzyme A) → Flavin Adenine Dinucleotide Reduced + Trans-Hex-2-Enoyl Coenzyme A  (mitochondrion)
   Genes: ACADSB
   Evidence: PMID 13295225, 3597357

221. Fatty Acid Beta Oxidation (C6:1->C4:0), Mitochondrial (FAOXC61C4m)
   Water + Nicotinamide Adenine Dinucleotide + Coenzyme A + Trans-Hex-2-Enoyl Coenzyme A → Proton + Nicotinamide Adenine Dinucleotide - Reduced + Acetyl Coenzyme A + Butanoyl Coenzyme A  (mitochondrion)
   Genes: ECHS1 and HADH and ACAA2
   Evidence: PMID 20195903, 20490924

222. Medium-Chain Acyl Coenzyme A Dehydrogenase (HMR_3149), EC 1.3.8.7, 1.3.99.-
   Flavin Adenine Dinucleotide Oxidized + Octanoyl Coenzyme A (N-C8:0 Coenzyme A) → Flavin Adenine Dinucleotide Reduced + (2E)-Octenoyl Coenzyme A  (mitochondrion)
   Genes: ACADM or ACAD9
   Evidence: PMID 13295225, 3597357

223. Fatty Acid Beta Oxidation (C18:1->C16:1), Mitochondrial (FAOXC181C161m)
   Water + Nicotinamide Adenine Dinucleotide + Coenzyme A + Flavin Adenine Dinucleotide Oxidized + 11-Octadecenoyl Coenzyme A → Proton + Nicotinamide Adenine Dinucleotide - Reduced + Acetyl Coenzyme A + Flavin Adenine Dinucleotide Reduced + Palmitoleyl Coenzyme A  (mitochondrion)
   Genes: ACADVL and HADHA and HADHB
   Evidence: PMID 20195903, 20490924
   Note: mitochondrial beta oxidation

224. Beta Oxidation Fatty Acid (FAOXC16180m), EC 4.2.1.74
   4 Water + 4 Nicotinamide Adenine Dinucleotide + 4 Coenzyme A + 3 Flavin Adenine Dinucleotide Oxidized + Palmitoleyl Coenzyme A → 4 Proton + 4 Nicotinamide Adenine Dinucleotide - Reduced + 4 Acetyl Coenzyme A + 3 Flavin Adenine Dinucleotide Reduced + Octanoyl Coenzyme A (N-C8:0 Coenzyme A)  (mitochondrion)
   Genes: ACADS or ACADM
   Note: _4 rounds of beta ox, 1 loss of degree of unsat -> only 3 fad oxidized c16:1 -> c8:0 4 step FAO lumped for 2 rounds  also includes EC 1.1.1.35, 1.1.1.211, 1.3.3.6, 4.2.1.17, 4.2.1.74 NJ

225. Fatty Acid Beta Oxidation (C16:1->C14:1), Mitochondrial (FAOXC161C141m)
   Water + Nicotinamide Adenine Dinucleotide + Coenzyme A + Flavin Adenine Dinucleotide Oxidized + Palmitoleyl Coenzyme A → Proton + Nicotinamide Adenine Dinucleotide - Reduced + Acetyl Coenzyme A + Flavin Adenine Dinucleotide Reduced + 7-Tetradecenoyl Coenzyme A  (mitochondrion)
   Genes: ACADVL and HADHA and HADHB
   Evidence: PMID 20195903, 20490924
   Note: mitochondrial beta oxidation

226. Fatty Acid Beta Oxidation (C14:1->C12:1), Mitochondrial (FAOXC141C121m)
   Water + Nicotinamide Adenine Dinucleotide + Coenzyme A + Flavin Adenine Dinucleotide Oxidized + 7-Tetradecenoyl Coenzyme A → Proton + Nicotinamide Adenine Dinucleotide - Reduced + Acetyl Coenzyme A + Flavin Adenine Dinucleotide Reduced + 5-Dodecenoyl Coenzyme A  (mitochondrion)
   Genes: ACADVL and HADHA and HADHB
   Evidence: PMID 20195903, 20490924
   Note: mitochondrial beta oxidation

227. Fatty Acid Beta Oxidation (C12:1->C10:1), Mitochondrial (FAOXC121C101m)
   Water + Nicotinamide Adenine Dinucleotide + Coenzyme A + Flavin Adenine Dinucleotide Oxidized + 5-Dodecenoyl Coenzyme A → Proton + Nicotinamide Adenine Dinucleotide - Reduced + Acetyl Coenzyme A + Flavin Adenine Dinucleotide Reduced + 3-Decenoyl Coenzyme A  (mitochondrion)
   Genes: ACADM and ECHS1 and HADH and ACAA2
   Evidence: PMID 20195903, 20490924
   Note: mitochondrial beta oxidation

228. Fatty Acid Beta Oxidation (C14:1->C14:1Oh), Mitochondrial (FAOXC141C141OHm)
   Water + Flavin Adenine Dinucleotide Oxidized + 7-Tetradecenoyl Coenzyme A → Flavin Adenine Dinucleotide Reduced + 3-Hydroxy Tetradecenoyl-7 Coenzyme A  (mitochondrion)
   Genes: ACADVL and HADHA
   Evidence: PMID 21281499

229. Transport of 3-Hydroxytetradecenoyl Coenzyme A from Mitochondria into Cytosol (C141ACBP)
   3-Hydroxy Tetradecenoyl-7 Coenzyme A [mitochondrion] ⇌ 3-Hydroxy Tetradecenoyl-7 Coenzyme A [cytosol]
   Genes: DBI
   Evidence: PMID 20511713, 11859412, 16908521, 8001684
   Note: acyl coA binding protein is localized in cytosol, nucelus, golgi, E.R., mitochondrial inter memebrane space. In mitochondria its released when the integrity of the organelle is compromised. It has wide role in lipid metabolism, also acts as a coA transporter between different cellular compartments. can transport accumulated acyl coAs from cutosol into mitochondria for beta oxidation or into cytosol for either transport into other compartemnts or for elliciting signalling cascades.

230. Production of 3-Hydroxyhexadecenoylcoa (FAOXC161C161OHm)
   Water + Flavin Adenine Dinucleotide Oxidized + Palmitoleyl Coenzyme A → Flavin Adenine Dinucleotide Reduced + 3-Hydroxyhexadecenoyl Coenzyme A  (mitochondrion)
   Genes: ACADVL and HADHA
   Evidence: PMID 9510849

231. Transport of 3-Hydroxyhexadecenoylcoa from Mitochondria into the Cytosol (HDECEACBP)
   3-Hydroxyhexadecenoyl Coenzyme A [mitochondrion] ⇌ 3-Hydroxyhexadecenoyl Coenzyme A [cytosol]
   Genes: DBI
   Evidence: PMID 20511713, 11859412, 16908521, 8001684
   Note: acyl coA binding protein is localized in cytosol, nucelus, golgi, E.R., mitochondrial inter memebrane space. In mitochondria its released when the integrity of the organelle is compromised. It has wide role in lipid metabolism, also acts as a coA transporter between different cellular compartments. can transport accumulated acyl coAs from cutosol into mitochondria for beta oxidation or into cytosol for either transport into other compartemnts or for elliciting signalling cascades.

232. Beta Oxidation of Long Chain Fatty Acid (FAOXC140), EC 1.3.99.3
   6 Water + 6 Nicotinamide Adenine Dinucleotide + 6 Coenzyme A + 6 Flavin Adenine Dinucleotide Oxidized + Myristoyl Coenzyme A → 6 Proton + 6 Nicotinamide Adenine Dinucleotide - Reduced + 7 Acetyl Coenzyme A + 6 Flavin Adenine Dinucleotide Reduced  (mitochondrion)
   Genes: ACADS or ACADM
   Evidence: PMID 2565344
   Note: TV Other enzymes: 1.3.3.6, 4.2.1.74, 4.2.1.17, 1.1.1.35, 1.1.1.211

233. Trans-Tetradec-2-Enoyl Coenzyme A Reductase (r0652), EC 1.3.1.38
   Nicotinamide Adenine Dinucleotide Phosphate + Myristoyl Coenzyme A ⇌ Proton + Nicotinamide Adenine Dinucleotide Phosphate - Reduced + (2E)-Tetradecenoyl Coenzyme A  (mitochondrion)
   Genes: PECR or MECR
   Evidence: PMID 12654921

234. (S)-3-Hydroxytetradecanoyl Coenzyme A Hydro-Lyase (r0720), EC 4.2.1.17
   Water + (2E)-Tetradecenoyl Coenzyme A → (S)-3-Hydroxytetradecanoyl Coenzyme A  (mitochondrion)
   Genes: HADHA and EHHADH and ECHS1
   Evidence: PMID 8012501, 8188243

235. (S)-3-Hydroxytetradecanoyl Coenzyme A:NAD+ Oxidoreductase (r0718), EC 1.1.1.35
   Nicotinamide Adenine Dinucleotide + (S)-3-Hydroxytetradecanoyl Coenzyme A → Proton + Nicotinamide Adenine Dinucleotide - Reduced + 3-Oxotetradecanoyl Coenzyme A  (mitochondrion)
   Genes: HADHA and EHHADH and HADH
   Evidence: PMID 10231530, 10329704, 1550553, 1651711, 7150615, 8188243, 8687463, 9553139

236. Lauroyl Coenzyme A:Acetyl Coenzyme A C-Acyltransferase (r0639), EC 2.3.1.16
   Coenzyme A + 3-Oxotetradecanoyl Coenzyme A → Acetyl Coenzyme A + Lauroyl Coenzyme A  (mitochondrion)
   Genes: (ACAA2 and HADHB) or (HADHB and ACAA1)
   Evidence: PMID 1121274, 1679347, 3194209, 6378901, 8241273

237. Trans-Dodec-2-Enoyl Coenzyme A Reductase (r0638), EC 1.3.1.38
   Nicotinamide Adenine Dinucleotide Phosphate + Lauroyl Coenzyme A ⇌ Proton + Nicotinamide Adenine Dinucleotide Phosphate - Reduced + Trans-Dodec-2-Enoyl Coenzyme A  (mitochondrion)
   Genes: PECR or MECR
   Evidence: PMID 12654921

238. Dodecenoyl-Coenzyme A Delta Isomerase (DCIm), EC 5.3.3.8
   Trans-Dodec-2-Enoyl Coenzyme A ⇌ Cis-Dodec-3-Enoyl Coenzyme A  (mitochondrion)
   Genes: ECI1 or ECI2
   Evidence: PMID 15351645

239. (S)-3-Hydroxydodecanoyl Coenzyme A Hydro-Lyase (r0660), EC 4.2.1.17
   (S)-3-Hydroxydodecanoyl Coenzyme A ⇌ Water + Trans-Dodec-2-Enoyl Coenzyme A  (mitochondrion)
   Genes: HADHA and EHHADH and ECHS1
   Evidence: PMID 8012501, 8188243

240. Acyl-CoA Oxidase (r1447), EC 1.3.3.6
   Ubiquinone-10 + Lauroyl Coenzyme A → Ubiquinol-10 + Trans-Dodec-2-Enoyl Coenzyme A  (mitochondrion)
   Genes: ACOX3 or ACOX1
   Evidence: PMID 17603022, 1774065, 3597357, 6240978, 7876265

241. Fatty Acid Beta Oxidation (C12->C10), Mitochondrial (FAOXC12C10m)
   Water + Nicotinamide Adenine Dinucleotide + Coenzyme A + Flavin Adenine Dinucleotide Oxidized + Lauroyl Coenzyme A → Proton + Nicotinamide Adenine Dinucleotide - Reduced + Acetyl Coenzyme A + Flavin Adenine Dinucleotide Reduced + Decanoyl Coenzyme A (N-C10:0 Coenzyme A)  (mitochondrion)
   Genes: ACADM and ECHS1 and HADH and ACAA2
   Evidence: PMID 20195903, 20490924
   Note: mitochondrial beta oxidation.

242. Trans-Dec-2-Enoyl Coenzyme A Reductase (r0735), EC 1.3.1.38
   Nicotinamide Adenine Dinucleotide Phosphate + Decanoyl Coenzyme A (N-C10:0 Coenzyme A) ⇌ Proton + Nicotinamide Adenine Dinucleotide Phosphate - Reduced + Trans-Dec-2-Enoyl Coenzyme A  (mitochondrion)
   Genes: PECR or MECR
   Evidence: PMID 12654921

243. (S)-Hydroxydecanoyl Coenzyme A Hydro-Lyase (r0728), EC 4.2.1.17
   (S)-3-Hydroxydecanoyl Coenzyme A ⇌ Water + Trans-Dec-2-Enoyl Coenzyme A  (mitochondrion)
   Genes: HADHA and EHHADH and ECHS1
   Evidence: PMID 8012501, 8188243

244. Fatty Acid Beta Oxidation (C10:1->C8), Mitochondrial (FAOXC101C8m)
   Water + Nicotinamide Adenine Dinucleotide + Coenzyme A + Trans-Dec-2-Enoyl Coenzyme A → Proton + Nicotinamide Adenine Dinucleotide - Reduced + Acetyl Coenzyme A + Octanoyl Coenzyme A (N-C8:0 Coenzyme A)  (mitochondrion)
   Genes: ECHS1 and HADH and ACAA2
   Evidence: PMID 20195903, 20490924

245. Acyl-CoA Oxidase (r1451), EC 1.3.3.6
   Ubiquinone-10 + Decanoyl Coenzyme A (N-C10:0 Coenzyme A) → Ubiquinol-10 + Trans-Dec-2-Enoyl Coenzyme A  (mitochondrion)
   Genes: ACOX3 or ACOX1
   Evidence: PMID 17603022, 1774065, 3597357, 6240978, 7876265

246. Fatty Acid Beta Oxidation (C10->Ohc10), Mitochondrial (FAOXC10C10OHm)
   Water + Flavin Adenine Dinucleotide Oxidized + Decanoyl Coenzyme A (N-C10:0 Coenzyme A) → Flavin Adenine Dinucleotide Reduced + (S)-3-Hydroxydecanoyl Coenzyme A  (mitochondrion)
   Genes: ACADM and ECHS1
   Evidence: PMID 1730577, 1912723, 7318031

247. Transport of (S)-3-Hydroxydecanoyl Coenzyme A from Mitochondria into the Cytosol (HDCACBP)
   (S)-3-Hydroxydecanoyl Coenzyme A [mitochondrion] ⇌ (S)-3-Hydroxydecanoyl Coenzyme A [cytosol]
   Genes: DBI
   Evidence: PMID 20511713, 11859412, 16908521, 8001684
   Note: acyl coA binding protein is localized in cytosol, nucelus, golgi, E.R., mitochondrial inter memebrane space. In mitochondria its released when the integrity of the organelle is compromised. It has wide role in lipid metabolism, also acts as a coA transporter between different cellular compartments. can transport accumulated acyl coAs from cutosol into mitochondria for beta oxidation or into cytosol for either transport into other compartemnts or for elliciting signalling cascades.

248. Fatty Acid Beta Oxidation (C10->C8), Mitochondrial (FAOXC10C8m)
   Water + Nicotinamide Adenine Dinucleotide + Coenzyme A + Flavin Adenine Dinucleotide Oxidized + Decanoyl Coenzyme A (N-C10:0 Coenzyme A) → Proton + Nicotinamide Adenine Dinucleotide - Reduced + Acetyl Coenzyme A + Flavin Adenine Dinucleotide Reduced + Octanoyl Coenzyme A (N-C8:0 Coenzyme A)  (mitochondrion)
   Genes: ACADM and ECHS1 and HADH and ACAA2
   Evidence: PMID 20195903, 20490924
   Note: mitochondrial beta oxidation.

249. Medium-Chain Acyl Coenzyme A Dehydrogenase (HMR_3142), EC 1.3.8.7, 1.3.99.-
   Flavin Adenine Dinucleotide Oxidized + Decanoyl Coenzyme A (N-C10:0 Coenzyme A) → Flavin Adenine Dinucleotide Reduced + Trans-Dec-2-Enoyl Coenzyme A  (mitochondrion)
   Genes: ACADM or ACAD9
   Evidence: PMID 13295225, 3597357

250. Fatty Acid Beta Oxidation (C12->Ohc12), Mitochondrial (FAOXC12C12OHm)
   Water + Flavin Adenine Dinucleotide Oxidized + Lauroyl Coenzyme A → Flavin Adenine Dinucleotide Reduced + (S)-3-Hydroxydodecanoyl Coenzyme A  (mitochondrion)
   Genes: ACADM and ECHS1
   Evidence: PMID 1730577

251. Transport of (S)-3-Hydroxydodecanoyl Coenzyme A from Mitochondria into the Cytosol (HDDACBP)
   (S)-3-Hydroxydodecanoyl Coenzyme A [mitochondrion] ⇌ (S)-3-Hydroxydodecanoyl Coenzyme A [cytosol]
   Genes: DBI
   Evidence: PMID 20511713, 11859412, 16908521, 8001684
   Note: acyl coA binding protein is localized in cytosol, nucelus, golgi, E.R., mitochondrial inter memebrane space. In mitochondria its released when the integrity of the organelle is compromised. It has wide role in lipid metabolism, also acts as a coA transporter between different cellular compartments. can transport accumulated acyl coAs from cutosol into mitochondria for beta oxidation or into cytosol for either transport into other compartemnts or for elliciting signalling cascades.

252. Medium-Chain Acyl Coenzyme A Dehydrogenase (HMR_3135), EC 1.3.8.7, 1.3.8.8, 1.3.8.9, 1.3.99.-
   Flavin Adenine Dinucleotide Oxidized + Lauroyl Coenzyme A → Flavin Adenine Dinucleotide Reduced + Trans-Dodec-2-Enoyl Coenzyme A  (mitochondrion)
   Genes: ACADVL or ACADL or ACADM or ACAD9
   Evidence: PMID 13295225, 1540149

253. Transport of (S)-3-Hydroxytetradecanoyl Coenzyme A from Mitochondria into the Cytosol (HTDCACBP)
   (S)-3-Hydroxytetradecanoyl Coenzyme A [mitochondrion] ⇌ (S)-3-Hydroxytetradecanoyl Coenzyme A [cytosol]
   Genes: DBI
   Evidence: PMID 20511713, 11859412, 16908521, 8001684
   Note: acyl coA binding protein is localized in cytosol, nucelus, golgi, E.R., mitochondrial inter memebrane space. In mitochondria its released when the integrity of the organelle is compromised. It has wide role in lipid metabolism, also acts as a coA transporter between different cellular compartments. can transport accumulated acyl coAs from cutosol into mitochondria for beta oxidation or into cytosol for either transport into other compartemnts or for elliciting signalling cascades.

254. Acyl-CoA Oxidase (r1449), EC 1.3.3.6
   Ubiquinone-10 + Myristoyl Coenzyme A → Ubiquinol-10 + (2E)-Tetradecenoyl Coenzyme A  (mitochondrion)
   Genes: ACOX3 or ACOX1
   Evidence: PMID 17603022, 1774065, 3597357, 6240978, 7876265

255. Fatty Acid Beta Oxidation (C14->C12), Mitochondrial (FAOXC14C12m)
   Water + Nicotinamide Adenine Dinucleotide + Coenzyme A + Flavin Adenine Dinucleotide Oxidized + Myristoyl Coenzyme A → Proton + Nicotinamide Adenine Dinucleotide - Reduced + Acetyl Coenzyme A + Flavin Adenine Dinucleotide Reduced + Lauroyl Coenzyme A  (mitochondrion)
   Genes: ACADVL and HADHA and HADHB
   Evidence: PMID 20195903, 20490924
   Note: mitochondrial beta oxidation.

256. Fatty Acid Beta Oxidation (C14->C14Oh), Mitochondrial (FAOXC14C14OHm)
   Water + Flavin Adenine Dinucleotide Oxidized + Myristoyl Coenzyme A → Flavin Adenine Dinucleotide Reduced + (S)-3-Hydroxytetradecanoyl Coenzyme A  (mitochondrion)
   Genes: ACADVL and HADHA
   Evidence: PMID 11427448

257. Medium-Chain Acyl Coenzyme A Dehydrogenase (HMR_3128), EC 1.3.8.7, 1.3.8.8, 1.3.8.9, 1.3.99.-
   Flavin Adenine Dinucleotide Oxidized + Myristoyl Coenzyme A → Flavin Adenine Dinucleotide Reduced + (2E)-Tetradecenoyl Coenzyme A  (mitochondrion)
   Genes: ACADVL or ACADL or ACADM or ACAD9
   Evidence: PMID 13295225, 1540149

258. Enoyl Coenzyme A Hydratase (HMR_3428), EC 4.2.1.17, 1.1.1.35, 1.1.1.211, 1.3.8.7, 1.3.8.8, 1.3.8.9, 2.3.1.16
   9 Water + 9 Nicotinamide Adenine Dinucleotide + 9 Coenzyme A + 4 Flavin Adenine Dinucleotide Oxidized + Eicosa-5,8,11,14,17-All-Cis-Pentaenoyl Coenzyme A → 9 Proton + 9 Nicotinamide Adenine Dinucleotide - Reduced + 10 Acetyl Coenzyme A + 4 Flavin Adenine Dinucleotide Reduced  (mitochondrion)
   Genes: ACAA1 or HSD17B10 or ACADVL or HADHA or ACADL or ACADM or ECHS1 or HADHB or HADH or ACAA2 or ACAD9

259. Fatty Acid Beta Oxidation (C18:4->C16:4), Mitochondrial (FAOXC184C164m)
   Water + Nicotinamide Adenine Dinucleotide + Coenzyme A + Flavin Adenine Dinucleotide Oxidized + Stearidonoyl Coenzyme A → Proton + Nicotinamide Adenine Dinucleotide - Reduced + Acetyl Coenzyme A + Flavin Adenine Dinucleotide Reduced + 4,7,10,13-Hexadecatetraenoyl Coenzyme A  (mitochondrion)
   Genes: ACADVL and HADHA and HADHB
   Evidence: PMID 20195903, 20490924

260. Fatty Acid Beta Oxidation (C16:4->C16:5), Mitochondrial (FAOXC164C165m)
   Flavin Adenine Dinucleotide Oxidized + 4,7,10,13-Hexadecatetraenoyl Coenzyme A → Flavin Adenine Dinucleotide Reduced + 2,4,7,10,13-Hexadecapentaenoyl Coenzyme A  (mitochondrion)
   Genes: ACADVL
   Note: acyl coA dehydrogenase

261. Fatty Acid Beta Oxidation (C16:5->C16:4), Mitochondrial (FAOXC165C164m)
   Proton + Nicotinamide Adenine Dinucleotide Phosphate - Reduced + 2,4,7,10,13-Hexadecapentaenoyl Coenzyme A → Nicotinamide Adenine Dinucleotide Phosphate + 3,7,10,13-Hexadecatetraenoyl Coenzyme A  (mitochondrion)
   Genes: DECR1
   Evidence: PMID 7818482
   Note: 2,4-dienoyl coA reductase

262. Isomerization (C16:4), Mitochondrial (FAOXC164m)
   3,7,10,13-Hexadecatetraenoyl Coenzyme A → 2,7,10,13-Hexadecatetraenoyl Coenzyme A  (mitochondrion)
   Genes: ECI1
   Note: cis-delta3->trans-delta2 isomerase

263. Fatty Acid Beta Oxidation (C16:4->C14:3), Mitochondrial (FAOXC164C143m)
   Water + Nicotinamide Adenine Dinucleotide + Coenzyme A + 2,7,10,13-Hexadecatetraenoyl Coenzyme A → Proton + Nicotinamide Adenine Dinucleotide - Reduced + Acetyl Coenzyme A + 5,8,11-Tetradecatrienoyl Coenzyme A  (mitochondrion)
   Genes: HADHA and HADHB
   Evidence: PMID 20195903, 20490924
   Note: beta oxidation

264. Fatty Acid Beta Oxidation (C14:3->C12:3), Mitochondrial (FAOXC143C123m)
   Water + Nicotinamide Adenine Dinucleotide + Coenzyme A + Flavin Adenine Dinucleotide Oxidized + 5,8,11-Tetradecatrienoyl Coenzyme A → Proton + Nicotinamide Adenine Dinucleotide - Reduced + Acetyl Coenzyme A + Flavin Adenine Dinucleotide Reduced + 3,6,9-Dodecatrienoyl Coenzyme A  (mitochondrion)
   Genes: ACADVL and HADHA and HADHB
   Evidence: PMID 20195903, 20490924